Pathway figure: GSK-3 regulated signaling pathways and splicing factor phosphorylation
Paper: Glycogen Synthase Kinase-3 and Alternative Splicing. Xiaolei Liu, et al. Wiley Interdiscip Rev RNA. 2018 Nov;9(6):e1501-e1501. PMC6185797, Figure 1
Possible Homo sapiens genes, matched automatically to the figure's text: LRP6, LRP5, CTNNB1, APC

Caption: Antigen stimulation of the T cell receptor (TCR) activates the cytosolic protein kinase AKT, which inhibits GSK-3 by phosphorylation at a conserved N-terminal serine. Inhibition of GSK-3 allows the polypyrimidine tract-binding protein (PTB)-associated splicing factor (PSF) to modulate the splicing of CD45 pre-mRNA, as described in detail in (). Growth factor signaling through receptor tyrosine kinases (RTKs) also activates AKT and inhibits GSK-3, allowing activation of diverse downstream effectors, including glycogen synthase. (Both Akt and GSK-3 have multiple targets not shown here for the sake of clarity). This pathway could also modulate GSK-3-dependent phosphorylation of splicing factors in the cytosol or within the nucleus (). The Wnt pathway is also suppressed by GSK-3. In the absence of Wnts, GSK-3 phosphorylates β-catenin, promoting its proteosomal degradation. Wnt signaling inhibits GSK-3 through a distinct, AKT independent mechanism, stabilizing β-catenin, which then activates Wnt target gene expression. Wnts could also regulate splicing factor phosphorylation through inhibition of GSK-3 as well as through other downstream effectors of Wnt signaling (; ).
